Text mining of the figure suggests these Homo sapiens genes: NLRP3, IL18, TNFAIP3

Caption: Graphical summary of rapid inflammasome activation events in monocytes during acute myocardial infarction. Rapid inflammasome activation happens after simultaneous dual signal, DAMP-induced TLR priming and extracellular ATP sensing by P2RX7 at the injury site. TLR signaling triggers removal of ubiquitin modification or phosphorylation (red tags) of basal NLRP3 that repress inflammasome complex formation. The same signaling cascades also induces post-translational modifications in other residues that enhances inflammasome activation (green tags). P2RX7 ion-channel activation triggers intracellular K+ efflux, which induces NLRP3 multimerization. Active inflammasome complex recruits pro-CASP1, its catalytic activation and subsequent pro-IL18 cleavage and release. Rapid inflammasome activation and IL18 release happens in classical monocytes (Mo) at the site of the occluded vessel or in the ischemic area at the early phase of AMI, within the first hours after infarction (left panel). This pathway releases very low levels of IL-1β because IL-1β is transcription dependent. NLRP3 specific inhibitor, MCC950, can block this process. Circulating monocytes in the blood away from the site of ischemic lesion are potentially only able to sense DAMPs but not the short-lived ATP. Activation of only TLR signal induces upregulation of the anti-inflammatory mediators TNFAIP3 and IRAKM. TNFAIP3 potentially modulates a concomitant decline of inflammasome priming alongside a significant decrease of acute IL18 release in a protective mechanism against systemic inflammatory hyper-activation (right panel). The given time frames in this graphical summary are just an estimated guess of the authors.
Paper: Rapid Inflammasome Activation Is Attenuated in Post-Myocardial Infarction Monocytes. Hector Giral, et al. Front Immunol. 2022;13:857455. PMC9090500, F7
Pathway figure: Rapid Inflammasome Activation Is Attenuated in Post-Myocardial Infarction Monocytes
